Regulated entity: PRKCZ
Type: protein
Organism: Homo sapiens
Identifier: Q05513
Protein name: Protein kinase C zeta type

Curated causal relations that act on it:
1,2-diacyl-sn-glycerol (small molecule) up-regulates the activity of PRKCZ by binding.
  Evidence (PMID 14967450; Homo sapiens; PKCs (PRKCA, PRKCB and PRKCG) are activated by calcium and diacylglycerol (DAG) in the presence of phosphatidylserine.): The molecular requirements for diacylglycerol (dag) and calcium (ca2+) to promote pkc membrane translocation, the hallmark of pkc activation, have been clarified.

calcium(2+) (small molecule) up-regulates PRKCZ by chemical activation.
  Evidence (PMID 10777564; Homo sapiens): Wnt ligands working through frizzled receptors have a differential ability to stimulate release of intracellular calcium (ca(2+)) and activation of protein kinase c (pkc).

phosphatidic acid (small molecule) up-regulates PRKCZ by chemical activation.
  Evidence (PMID 12401205; Homo sapiens): The pkc isoform pkc-zeta appear to be activated by direct interactions with pa

PDPK1 (3-phosphoinositide-dependent protein kinase 1) up-regulates PRKCZ by phosphorylation at Thr410 (GPGDTTStFCGTPNY).
  Evidence (PMID 11141077; Homo sapiens): Our findings suggest that insulin, via pip(3), provokes increases in pkc-zeta enzyme activity through (a) pdk-1-dependent t410 loop phosphorylation, (b) t560 autophosphorylationcytoskeletal reorganization;tnni1(induces);desmin(induces);tpm1(induces);myo1c(induces);tnnt1(induces);

PRKCZ (Protein kinase C zeta type) up-regulates PRKCZ by phosphorylation at Thr560 (TSEPVQLtPDDEDAI).
  Evidence (PMID 11141077; Homo sapiens): Our findings suggest that insulin, via pip(3), provokes increases in pkc-zeta enzyme activity through (a) pdk-1-dependent t410 loop phosphorylation, (b) t560 autophosphorylation